MNXR105866: Y+LAT2 Utilized transport

Reaction: L-histidine (MNXM1107769) [side 1] + Na(+) (MNXM27) [side 2] + L-cysteine (MNXM738068) [side 2] = L-histidine (MNXM1107769) [side 2] + Na(+) (MNXM27) [side 1] + L-cysteine (MNXM738068) [side 1]
Mass and charge balanced. Transport between compartments.

The same reaction in each source database:
- BiGG r1955 (Y+LAT2 Utilized transport): L-Cysteine [cytosol] + Sodium [cytosol] + L-Histidine [extracellular] = L-Histidine [cytosol] + L-Cysteine [extracellular] + Sodium [extracellular]
- VMH r1955: Sodium [extracellular] + L-cysteine [extracellular] + L-histidine [cytosol] => Sodium [cytosol] + L-cysteine [cytosol] + L-histidine [extracellular]
